Organism: Saccharomyces cerevisiae S288C
Source: CYC2008 curated catalogue

Subunits:
1. DSN1
2. MTW1
3. NNF1
4. NSL1

Method: Affinity Capture-Western,Co-purification
References: PMID 14633972

Complex: MIND complex